(2E)-3-(3-hydroxyphenyl)prop-2-enoate,NADH:oxygen oxidoreductase (2-hydroxylating)
KEGG reaction R06787

## Equation
trans-3-Hydroxycinnamate + Oxygen + NADH + H+ <=> trans-2,3-Dihydroxycinnamate + H2O + NAD+

## Compounds
H2O (C00001, H2O)
NAD+ (C00003, C21H28N7O14P2)
NADH (C00004, C21H29N7O14P2)
Oxygen (C00007, O2)
H+ (C00080, H)
trans-3-Hydroxycinnamate (C12621, C9H8O3)
trans-2,3-Dihydroxycinnamate (C12623, C9H8O4)

## Substrate-product pairs
NAD+ / NADH (RC00001)
trans-3-Hydroxycinnamate / trans-2,3-Dihydroxycinnamate (RC00236)

## Pathways
Phenylalanine metabolism (map00360)
Metabolic pathways (map01100)
Microbial metabolism in diverse environments (map01120)
Degradation of aromatic compounds (map01220)

## Modules
Trans-cinnamate degradation, trans-cinnamate => acetyl-CoA (M00545)

## Enzymes
3-(3-hydroxyphenyl)propanoate hydroxylase (EC 1.14.13.127)

## Orthologs
3-(3-hydroxy-phenyl)propionate hydroxylase (mhpA, K05712): E. coli mhpA

## Cross-references
RHEA: 27849
